EC 3.5.4.44: ectoine hydrolase

Class: Hydrolases (EC 3.-.-.-) > Acting on carbon-nitrogen bonds, other than peptide bonds (EC 3.5.-.-) > In cyclic amidines (EC 3.5.4.-)
Reaction catalysed:
- L-ectoine + H2O = (2S)-2-acetamido-4-aminobutanoate
Rhea reactions: L-ectoine + H2O = (2S)-2-acetamido-4-aminobutanoate (RHEA:52304)
Comments:
- The enzyme, found in some halophilic bacteria, is involved in the degradation of the compatible solute ectoine.
- The enzyme, which belongs to peptidase family M24, only acts in the direction of ectoine hydrolysis.
- It also produces smaller amounts of (2S)-4-acetamido-2-aminobutanoate, which is recycled back to ectoine by EC 4.2.1.108.

Swiss-Prot proteins (1 in 1 organisms):
- Halomonas elongata (strain ATCC 33173 / DSM 2581 / NBRC 15536 / NCIMB 2198 / 1H9): doeA (E1V7W1)
